# hsa-miR-486-3p
Organism: Homo sapiens
Identifier: MIMAT0004762

Regulation collected from pathway and interaction resources:
1. MYB (Transcriptional activator Myb) induces transcription of hsa-miR-486-3p [TransmiR; PMID 25857263]